Oliveira2005 - Genome-scale metabolic network of Lactococcus lactis (iAO358) (BioModels MODEL1507180014): Exchange and demand reactions
Organism: Lactococcus lactis
205 reactions.

Boundary reactions, extracellular, enters the system: GLUCext; FRUText; MANNext; SUCRext; TRHLext; SALCext; ARBText; MNTLext; GLUMext; CELBext; LACText; GALCext; MALText; GLCNext; MALAext; RIBext; GLNText; XYLext; XYLANext; ARGext; ORNext; LEUext; ILEext; VALext; BEText; CHOext; GLUext; GABAext; GLNext; ALAext; GLYext; SERext; THRext; LYSext; PHEext; TYRext; TRPext; HISext; CYSext; METext; ASPext; ASNext; PROext; DPEPext; DTEPext; OPEPext; SPRMext; PUTRext; XANext; URAext; CYSText; ADEext; GNNext; HYXNext; THIext; RIBFext; PANext; FOLext; NICOext; BIOText; PYROext; C140ext; C160ext; C180ext; GLYCext; GLYC-3-Pext; LCTText; PYRext; FORMext; AALDext; ETOHext; ACEText; BDOHext; DTYLext; ACTNext; ALCTText; MTTLext; MTALext; 3MOBext; 3MOPext; 4MOPext; HPLext; HPAext; PLCText; PACText; I3Aext; I3Lext; I3CAext; Piext; PPiext; SLFext; NH(3)ext; Na(+)ext; O(2)ext; CO(2)ext; H(+)ext.

Boundary reactions, extracellular, leaves the system: GLUCext; FRUText; MANNext; SUCRext; TRHLext; SALCext; ARBText; MNTLext; GLUMext; CELBext; LACText; GALCext; MALText; GLCNext; MALAext; RIBext; GLNText; XYLext; XYLANext; ARGext; ORNext; LEUext; ILEext; VALext; BEText; CHOext; GLUext; GABAext; GLNext; ALAext; GLYext; SERext; THRext; LYSext; PHEext; TYRext; TRPext; HISext; CYSext; METext; ASPext; ASNext; PROext; DPEPext; DTEPext; OPEPext; SPRMext; PUTRext; XANext; URAext; CYSText; ADEext; GNNext; HYXNext; THIext; RIBFext; PANext; FOLext; NICOext; BIOText; PYROext; C140ext; C160ext; C180ext; GLYCext; GLYC-3-Pext; LCTText; PYRext; FORMext; AALDext; ETOHext; ACEText; BDOHext; DTYLext; ACTNext; ALCTText; MTTLext; MTALext; 3MOBext; 3MOPext; 4MOPext; HPLext; HPAext; PLCText; PACText; I3Aext; I3Lext; I3CAext; Piext; PPiext; SLFext; NH(3)ext; Na(+)ext; O(2)ext; CO(2)ext; H(+)ext.

Boundary reactions, cytoplasm, leaves the system: D-glucose 6-phosphate; D-fructose 6-phosphate; D-glyceraldehyde 3-phosphate; D-ribose 5-phosphate; D-erythrose 4-phosphate; phosphoenolpyruvate; pyruvate; oxaloacetate; acetyl-CoA; glycerone phosphate; succinyl-CoA; 2-oxoglutarate; BIOMASS.